Type: synthetic organic, approved drug

Targets:
- Kir6.1 [Kcnj8] (activator, agonist, non-selective; mouse; PMID 9130167)
- Kir6.2 [KCNJ11] (activator, non-selective; human)

Ligand: nicorandil